Defense Responses of Cucumber and Cowpea to Frankliniella occidentalis Infestation Influence the Growth, Development, and Host Preferences of the Pest
Defense Responses of Cucumber and Cowpea to Frankliniella occidentalis Infestation Influence the Growth, Development, and Host Preferences of the Pest. Ruixin Chen, et al. Plants (Basel). 2026 Mar;15(5). PMC12986813, F5

Changes in the phenylpropanoid biosynthesis and plant hormone signaling pathways in cucumbers
